Pathway figure: Catabolic pathways of glucose metabolism in KT2440
Paper: GnuR Represses the Expression of Glucose and Gluconate Catabolism in Pseudomonas putida KT2440
. Wenbo Chen, et al. Microb Biotechnol. 2024 Nov;17(11). PMC11590683, F1
Automatic matches of the figure's words to Homo sapiens gene names (unchecked): RPE, RPIA, EDA

Caption: Catabolic pathways of glucose metabolism in KT2440. The reactions involved in peripheral pathways, upper EMP pathway, PP pathway, ED pathway, lower EMP pathway and TCA cycle are individually grouped in orange, pink, blue, olive green, purple and grey boxes, respectively. The arrows indicate unidirectionality or bidirectionality of the metabolic reactions. The gene annotated to each metabolic protein is placed next to the corresponding reaction arrow. The metabolite abbreviations are as follows: Glucose, Glc; gluconate, Gluc; 2‐keto‐gluconate, 2K‐Gluc; glucose‐6‐phosphate, G6P; 6‐phosphogluconate, 6P‐Gluc; 2‐keto‐6‐phosphogluconate, 2K‐Gluc‐6P; 2‐keto‐3‐deoxy‐6‐phosphogluconate, KDPG; fructose‐6‐phosphate, F6P; fructose‐1,6‐bisphosphate, FBP; glyceraldehyde‐3‐phosphate, GAP; dihydroxyacetone‐phosphate, DHAP; 1,3‐biphosphoglycerate, 1,3‐bisPG; 3‐phosphoglycerate, 3‐PG; 2‐phosphoglycerate, 2‐PG; phosphoenolpyruvate, PEP; ribulose‐5‐phosphate, Ru5P; ribose‐5‐phosphate, R5P; xylulose‐5‐phosphate, Xu5P; sedoheptulose‐7‐phosphate, S7P; erythrose‐4‐phosphate, E4P
